Homotrypanothione (cpd16381) in ModelSEED biochemistry

formula C28H52N9O10S2, charge 1, mass 738.0; SMILES [NH3+][C@@H](CCC(=O)N[C@@H](CS)C(=O)NCC(=O)NCCCCC[NH2+]CCCNC(=O)CNC(=O)[C@H](CS)NC(=O)CC[C@H]([NH3+])C(=O)[O-])C(=O)[O-]; InChIKey XMVRDWGUVWNOBX-MUGJNUQGSA-O

Synonyms: N1,N9-Bis(glutathionyl)aminopropylcadaverine

KEGG C16567

Formed in:
- ATP + GSH + Glutathionylaminopropylcadaverine => ADP + Phosphate + H+ + Homotrypanothione (rxn12045, EC 6.3.1.9)
Consumed in:
- H2O + Homotrypanothione <=> GSH + Glutathionylaminopropylcadaverine (rxn12041, EC 3.5.1.-)
- NADP + Homotrypanothione <=> NADPH + H+ + Homotrypanothione disulfide (rxn12047, EC 1.8.1.12)